Cysteine and methionine metabolism

ModelSEED model template for fungi. Each reaction is followed by the functional roles that bring it into a model.

S-Adenosyl-L-methionine <=> H+ + 5-Methylthioadenosine + 1-Aminocyclopropane-1-carboxylate (rxn00128; conditional)
  requires: 1-aminocyclopropane-1-carboxylate synthase (EC 4.4.1.14)
H2O + 5-Methylthioadenosine <=> Adenine + 5-Methylthio-D-ribose (rxn01021; conditional)
  requires: (S-adenosylhomocysteine nucleosidase (EC 3.2.2.9) AND 5'-methylthioadenosine nucleosidase (EC 3.2.2.16)) OR adenosylhomocysteine nucleosidase (EC 3.2.2.9)
ATP + 5-Methylthio-D-ribose <=> ADP + H+ + methylthioribose-1-phosphate (rxn02894; conditional)
  requires: 5-methylthioribose kinase (EC 2.7.1.100) OR S-methyl-5-thioribose kinase (EC 2.7.1.100)
methylthioribose-1-phosphate <=> methylthioribulose-1-phosphate (rxn03057; conditional)
  requires: Methylthioribose-1-phosphate isomerase (EC 5.3.1.23)
methylthioribulose-1-phosphate => H2O + 2,3-diketo5-methylthio-1-phosphopentane (rxn05104; conditional)
  requires: Methylthioribulose-1-phosphate dehydratase (EC 4.2.1.109)
2,3-diketo5-methylthio-1-phosphopentane <=> 2-Hydroxy-3-keto-5-methylthiopentenyl-1-phosphate (rxn05105; conditional)
  requires: 2,3-diketo-5-methylthiopentyl-1-phosphate enolase OR 2,3-diketo-5-methylthiopentyl-1-phosphate enolase-phosphatase (EC 3.1.3.77)
H2O + 2-Hydroxy-3-keto-5-methylthiopentenyl-1-phosphate => Phosphate + 1,2-dihydroxy-3-keto-5-methylthiopentene (rxn05106; conditional)
  requires: 2,3-diketo-5-methylthiopentyl-1-phosphate enolase-phosphatase (EC 3.1.3.77) OR 2-hydroxy-3-keto-5-methylthiopentenyl-1-phosphate phosphatase
O2 + 1,2-dihydroxy-3-keto-5-methylthiopentene <=> Formate + H+ + CO + 3-Methylthiopropionate (rxn05091; conditional)
  requires: acireductone dioxygenase (Ni2+-requiring) (EC 1.13.11.53)
H2O + S-Adenosyl-homocysteine <=> Homocysteine + Adenosine (rxn00141; conditional)
  requires: Adenosylhomocysteinase (EC 3.3.1.1)
S-Adenosyl-L-methionine + Homocysteine => S-Adenosyl-homocysteine + L-Methionine + H+ (rxn00452; conditional)
  requires: Homocysteine S-methyltransferase (EC 2.1.1.10)
H2O + ATP + L-Methionine => Phosphate + PPi + S-Adenosyl-L-methionine (rxn00126; conditional)
  requires: Archaeal S-adenosylmethionine synthetase (EC 2.5.1.6) OR S-adenosylmethionine synthetase (EC 2.5.1.6)
H2O + S-Adenosyl-homocysteine <=> Adenine + S-Ribosylhomocysteine (rxn00143; conditional)
  requires: (S-adenosylhomocysteine nucleosidase (EC 3.2.2.9) AND 5'-methylthioadenosine nucleosidase (EC 3.2.2.16)) OR adenosylhomocysteine nucleosidase (EC 3.2.2.9)
Phosphate + 5-Methylthioadenosine <=> Adenine + methylthioribose-1-phosphate (rxn01022; conditional)
  requires: 5'-methylthioadenosine phosphorylase (EC 2.4.2.28)
Acetyl-CoA + L-Serine => CoA + O-Acetyl-L-serine (rxn00423; conditional)
  requires: Serine acetyltransferase (EC 2.3.1.30)
H2S + O-Acetyl-L-serine => Acetate + L-Cysteine (rxn00649; conditional)
  requires: Cysteine synthase (EC 2.5.1.47) OR Cysteine synthase B (EC 2.5.1.47)
H2O + L-Cysteine => NH3 + Pyruvate + H+ + H2S (rxn00566; conditional)
  requires: Cystathionine gamma-lyase (EC 4.4.1.1) OR Cystathionine beta-lyase (EC 4.4.1.8)
Sulfite + L-Cysteine <=> H+ + H2S + L-Cysteate (rxn00651; conditional)
2-Oxoglutarate + L-Cysteine <=> L-Glutamate + Mercaptopyruvate (rxn00647; conditional)
L-Glutamate + 4-methylthio 2-oxobutyrate <=> 2-Oxoglutarate + L-Methionine (rxn05108; conditional)
  requires: Glutamine-dependent 2-keto-4-methylthiobutyrate transaminase OR tyrosine transaminase (EC 2.6.1.5)
H2O + O2 + L-Methionine <=> NH3 + H2O2 + 4-methylthio 2-oxobutyrate (rxn00450; conditional)
L-Serine <=> H2O + Dehydroalanine (rxn00426; conditional)
2 GSH + L-Cystine <=> 2 L-Cysteine + Oxidized glutathione (rxn00826; conditional)
L-Cysteine <=> D-Cysteine (rxn00652; conditional)
2 GSH + Homocystine <=> Oxidized glutathione + 2 Homocysteine (rxn00956; conditional)
Homocysteine + 5-Methyltetrahydrofolate <=> L-Methionine + Tetrahydrofolate (rxn00693; conditional)
  requires: 5-methyltetrahydrofolate--homocysteine methyltransferase (EC 2.1.1.13) OR Methionine synthase activation domain (EC 2.1.1.13)
H2O + L-Methionine <=> NH3 + 2-Oxobutyrate + MTTL (rxn00456; conditional)
Acetyl-CoA + L-Homoserine => CoA + O-Acetyl-L-homoserine (rxn01303; conditional)
  requires: Homoserine O-acetyltransferase (EC 2.3.1.31)
H2S + O-Acetyl-L-homoserine => Acetate + Homocysteine (rxn00952; conditional)
  requires: O-acetylhomoserine sulfhydrylase (EC 2.5.1.49)
Homocysteine + 5-Methyltetrahydropteroyltri-L-glutamate <=> L-Methionine + Tetrahydropteroyltri-L-glutamate (rxn03052; conditional)
  requires: 5-methyltetrahydropteroyltriglutamate--homocysteine methyltransferase (EC 2.1.1.14)
H2O + L-Methionine + trdox <=> L-Methionine S-oxide + trdrd (rxn06077; conditional)
  requires: Peptide methionine sulfoxide reductase MsrA (EC 1.8.4.11) OR L-methionine (R)-S-oxide reductase (EC 1.8.4.14)
H2S2O3 + O-Acetyl-L-homoserine + trdrd => Acetate + H+ + Sulfite + Homocysteine + trdox (rxn06078; conditional)
  requires: O-acetylhomoserine sulfhydrylase (EC 2.5.1.49)
Succinyl-CoA + L-Homoserine => CoA + O-Succinyl-L-homoserine (rxn01304; conditional)
  requires: Homoserine O-succinyltransferase (EC 2.3.1.46)
H2O + O-Succinyl-L-homoserine => NH3 + Succinate + H+ + 2-Oxobutyrate (rxn00740; conditional)
  requires: Cystathionine gamma-synthase (EC 2.5.1.48)
H2O + L-Cystine <=> NH3 + Pyruvate + Thiocysteine (rxn01735; conditional)
H2O + D-Cysteine <=> NH3 + Pyruvate + H+ + H2S (rxn01365; conditional)
H2O + NAD + 3-Sulfinoalanine <=> NADH + NH3 + H+ + 3-Sulfinopyruvate (rxn01905; conditional)
2-Oxoglutarate + 3-Sulfinoalanine <=> L-Glutamate + 3-Sulfinopyruvate (rxn01906; conditional)
2-Oxoglutarate + L-Cysteate <=> L-Glutamate + 3-Sulfopyruvate (rxn01757; conditional)
NAD + (S)-3-Sulfolactate <=> NADH + H+ + 3-Sulfopyruvate (rxn03963; conditional)
  requires: (R)-2-hydroxyacid dehydrogenase (EC 1.1.1.272)
NADP + (2R)-3-Sulfolactate <=> NADPH + H+ + 3-Sulfopyruvate (rxn04935; conditional)
  requires: (R)-2-hydroxyacid dehydrogenase (EC 1.1.1.272)
NAD + 3-Mercaptolactate <=> NADH + H+ + Mercaptopyruvate (rxn02228; conditional)
  requires: L-lactate dehydrogenase (EC 1.1.1.27)
S-Adenosyl-L-methionine + DNA cytosine => S-Adenosyl-homocysteine + H+ + DNA 5-methylcytosine (rxn06799; conditional)
  requires: SAM-dependent methlytransferase YrrT OR SAM-dependent methlytransferase UbiG
3-Sulfolactate <=> Pyruvate + Sulfite (rxn07449; conditional)
Sulfite + Mercaptopyruvate <=> Pyruvate + H2S2O3 (rxn02229; conditional)
H2O + L-Cysteate <=> NH3 + Pyruvate + Sulfite (rxn07450; conditional)
H2S2O3 + O-Acetyl-L-serine <=> Acetate + H+ + S-sulfocysteine (rxn02246; conditional)
L-Cysteine + O-Acetyl-L-homoserine <=> Acetate + H+ + Cystathionine (rxn02302; conditional)
  requires: Cystathionine gamma-synthase (EC 2.5.1.48)
O2 + L-Ascorbate + H+ + 1-Aminocyclopropane-1-carboxylate <=> 2 H2O + CO2 + HCN + Dehydroascorbate + Ethylene (rxn04992; conditional)
H+ + H2S + phosphoserine <=> Phosphate + L-Cysteine (rxn05035; conditional)
O2 + 1,2-dihydroxy-3-keto-5-methylthiopentene => Formate + 2 H+ + 4-methylthio 2-oxobutyrate (rxn05092; conditional)
  requires: 1,2-dihydroxy-3-keto-5-methylthiopentene dioxygenase (EC 1.13.11.54) OR acireductone dioxygenase [iron(II)-requiring] (EC 1.13.11.54)
H2O + 2,3-diketo5-methylthio-1-phosphopentane <=> Phosphate + 1,2-dihydroxy-3-keto-5-methylthiopentene (rxn05107; conditional)
H2S + O-Succinyl-L-homoserine => Succinate + Homocysteine (rxn05957; conditional)
  requires: O-succinylhomoserine sulfhydrylase (EC 4.2.99.9)